Probable alanine aminotransferase (ALT2, YDR111C, UniProt P52892); also called Glutamate pyruvate transaminase, GPT, Glutamic--alanine transaminase, Glutamic--pyruvic transaminase

Organism: Saccharomyces cerevisiae S288C
Location: Cytoplasm. Nucleus
General function: Involved in 1-aminocyclopropane-1-carboxylate synthase activity
Specific function: L-alanine + 2-oxoglutarate = pyruvate + L- glutamate

Pathways
Alanine, aspartate and glutamate metabolism (ec00250)

Metabolites
Oxoglutaric acid; L-Alanine; Pyruvic acid; L-Glutamic acid

Gene Ontology
Function: lyase activity; binding; transferase activity, transferring nitrogenous groups; cofactor binding; pyridoxal phosphate binding; carbon-sulfur lyase activity; 1-aminocyclopropane-1-carboxylate synthase activity; catalytic activity; transferase activity
Process: biosynthetic process; metabolic process

References
PMID 9169867, PMID 17322287, PMID 14562095, PMID 14562106